Pathway figure: The unfolded protein response (UPR) pathway and its chemical modulators
Paper: Protein Homeostasis as a Therapeutic Target for Diseases of Protein Conformation. Barbara Calamini, et al. Curr Top Med Chem. ;12(22):2623-2640. PMC3955168, F3
Text mining of the figure suggests these Homo sapiens genes: ATF6, XBP1, EIF2A, ATF4

Caption: The unfolded protein response (UPR) pathway and its chemical modulators. Accumulation of misfolded proteins in the ER lumen activate the three UPR signal transducers ATF6, PERK and IRE1. This results in the production of transcription factors that migrate into the nucleus and activate UPR target genes that cause attenuation of protein synthesis and increase both the ER folding-capacity and ER-associated degradation.
